Curated chemical-gene interactions, Comparative Toxicogenomics Database
Organism: organism not stated

Effects on cell and tissue processes:
- the compound inhibits the reaction [[auriculasin co-treated with TNFSF10 protein] results in increased apoptotic process], in Prostate, Tumor Cells, Cultured (PMID 30817944)

Compound: benzyloxycarbonyl-valyl-alanyl-aspartyl-fluoromethane (MeSH C103712)
